Participants:
- (5Z,8Z,11Z,14Z)-eicosatetraenoate [arachidonate]: CHEBI:32395; formula C20H31O2, charge -1; SMILES CCCCC/C=C\C/C=C\C/C=C\C/C=C\CCCC(=O)[O-]
- reduced [NADPH--hemoprotein reductase]: GENERIC:11964; reactive part FMNH2 (CHEBI:57618)
- O2 [dioxygen]: CHEBI:15379; formula O2, charge 0; SMILES O=O
- 20-hydroxy-(5Z,8Z,11Z,14Z)-eicosatetraenoate [20-HETE(1−)]: CHEBI:76624; formula C20H31O3, charge -1; SMILES O=C([O-])CCC/C=C\C/C=C\C/C=C\C/C=C\CCCCCO
- oxidized [NADPH--hemoprotein reductase]: GENERIC:11965; reactive part FMN (CHEBI:58210)
- H2O [water]: CHEBI:15377; formula H2O, charge 0; SMILES O
- H(+) [hydron]: CHEBI:15378; formula H, charge 1; SMILES [H+]
Reaction SMILES (left to right): CCCCC/C=C\C/C=C\C/C=C\C/C=C\CCCC(=O)[O-].CC1=C(C)C=C2C(=C1)NC1=C(NC(=O)NC1=O)N2C[C@H](O)[C@H](O)[C@H](O)COP(=O)([O-])[O-].O=O>>O=C([O-])CCC/C=C\C/C=C\C/C=C\C/C=C\CCCCCO.CC1=C(C)C=C2C(=C1)/N=C1/C(=O)[N-]C(=O)N=C1N2C[C@H](O)[C@H](O)[C@H](O)COP(=O)([O-])[O-].[H]O[H].[H+]
Status: approved, chemically balanced.

Enzymes curated in Swiss-Prot (15 proteins, 4 organisms):
- Homo sapiens (Human): CYP4F2, Cytochrome P450 4F2 (P78329; physiological direction left-to-right; experimental; PMID:10660572, PMID:17341693, PMID:18577768, PMID:24138531); CYP4A11, Cytochrome P450 4A11 (Q02928; physiological direction left-to-right; experimental; PMID:10620324, PMID:10660572, PMID:15611369); CYP4F3, Cytochrome P450 4F3 (Q08477; physiological direction left-to-right; experimental; PMID:11461919, PMID:15364545, PMID:18577768); CYP2U1, Cytochrome P450 2U1 (Q7Z449; physiological direction left-to-right; experimental; PMID:14660610, PMID:24563460); CYP4F11, Cytochrome P450 4F11 (Q9HBI6; physiological direction left-to-right; experimental; PMID:15364545, PMID:37373382)
- Mus musculus (Mouse): Cyp4a12b, Cytochrome P450 4A12B (A2A974; physiological direction left-to-right; experimental; PMID:17112342); Cyp4a10, Cytochrome P450 4A10 (O88833; physiological direction left-to-right; by similarity); Cyp4a12a, Cytochrome P450 4A12A (Q91WL5; physiological direction left-to-right; experimental; PMID:17112342); Cyp2u1, Cytochrome P450 2U1 (Q9CX98; physiological direction left-to-right; by similarity)
- Rattus norvegicus (Rat): Cyp4a10, Cytochrome P450 4A10 (P08516; physiological direction left-to-right; experimental; PMID:10362749, PMID:10620324); Cyp4a12, Cytochrome P450 4A12 (P24464; physiological direction left-to-right; experimental; PMID:15618658); Cyp4f1, Cytochrome P450 4F1 (P33274; physiological direction left-to-right; experimental; PMID:14634044); Cyp4f4, Cytochrome P450 4F4 (P51869; physiological direction left-to-right; experimental; PMID:14634044); Cyp2u1, Cytochrome P450 2U1 (Q4V8D1; physiological direction left-to-right; by similarity)
- Bos taurus (Bovine): CYP2U1, Cytochrome P450 2U1 (Q0IIF9; physiological direction left-to-right; by similarity)

Literature: PMID:17112342, PMID:18577768, PMID:15364545, PMID:10660572, PMID:14634044, PMID:14660610, PMID:37373382, PMID:17341693, PMID:24563460

These participants make up RHEA:39755: (5Z,8Z,11Z,14Z)-eicosatetraenoate + reduced [NADPH--hemoprotein reductase] + O2 = 20-hydroxy-(5Z,8Z,11Z,14Z)-eicosatetraenoate + oxidized [NADPH--hemoprotein reductase] + H2O + H(+)
Gene Ontology function: GO:0052869 arachidonate omega-hydroxylase activity
Cross-references: MetaCyc RXN-19677; KEGG R07041
Specific form of: an omega-methyl-long-chain fatty acid + reduced [NADPH--hemoprotein reductase] + O2 = an omega-hydroxy-long-chain fatty acid + oxidized [NADPH--hemoprotein reductase] + H2O + H(+) (RHEA:56748)
